MHF1 (SGD:S000007626)
Organism: Saccharomyces cerevisiae S288C
Type: Gene Ontology causal activity model

Annotated activities:
- MHF1 acts in DNA damage response [genetic interaction: PMID 20347428]
- MHF1 has no recorded molecular function [no data found: GO_REF:0000015]
Other statements:
- MHF1 (part of FANCM-MHF complex) [direct assay: PMID 22325783]